superpathway of (Kdo)2-lipid A biosynthesis (MetaCyc pathway; reactions matched in BKMS-react)

1. a palmitoleoyl-[acyl-carrier protein] + alpha-Kdo-(2->4)-alpha-Kdo-(2->6)-lipid IVA = alpha-Kdo-(2->4)-alpha-Kdo-(2->6)-(palmitoleoyl)-lipid IVA + a [acyl-carrier protein]
   enzyme: Kdo2-lipid IVA palmitoleoyltransferase (EC 2.3.1.242) [Escherichia coli K-12 lpxP]
   note: natural substrates, generic, protein
   ids: MetaCyc PALMITOTRANS-RXN; BRENDA BS427337
2. a tetradecanoyl-[acyl-carrier protein] + dodecanoyl-Kdo2-lipid IVA = dodecanoyl-(tetradecanoyl)-Kdo2-lipid IVA + an [acyl-carrier protein]
   enzyme: acyl-Kdo2-lipid IVA acyltransferase (EC 2.3.1.243) [Escherichia coli K-12 lpxM]
   note: natural substrates, generic, protein
   ids: KEGG R05075; MetaCyc MYRISTOYLACYLTRAN-RXN; BRENDA BS454219
3. a dodecanoyl-[acyl-carrier protein] + Kdo2-lipid IVA = dodecanoyl-Kdo2-lipid IVA + an [acyl-carrier protein]
   enzyme: Kdo2-lipid IVA acyltransferase (EC 2.3.1.241) [Escherichia coli K-12 lpxL]
   note: natural substrates
   ids: KEGG R05146; MetaCyc LAUROYLACYLTRAN-RXN; SABIO-RK 9226; BRENDA BS455136
4. Tetradecanoyl-[acp] + (9Z)-Hexadec-9-enoyl-KDO2-lipid IV(A) <=> Palmitoleoyl-myristoyl-KDO2-lipid A + Acyl-carrier protein
   enzyme: acyl-Kdo2-lipid IVA acyltransferase (EC 2.3.1.243) [Escherichia coli K-12 lpxM]
   note: natural substrates, generic, protein
   ids: MetaCyc MYRPALMTRAN-RXN
Gene names in square brackets are Swiss-Prot proteins with that EC number.